Candidate Homo sapiens genes, from OCR of the figure and alias matching: PTEN, PDK1, TSC2, RHEB, TSC1, BAD, CASP9, MDM2

Caption: RTKs, activated in response to growth factor signaling, initiate PI3K signaling. Activated PI3K phosphorylates PIP2 to generate PIP3. Akt and PDK1 then bind to PIP3 via their PH domains and are localized to the plasma membrane. Akt is activated by phosphorylation of Thr-308 by PDK1 and Ser-473 by mTORC2. Activated Akt controls cell death and survival, cell cycle regulation, regulation of protein synthesis, angiogenesis and cell metabolism through activation or inhibition phosphorylations of many downstream substrates. Signaling is terminated when enzymes, such as PTEN, dephosphorylate PIP3.4EBP1: Eukaryotic initiation factor 4E binding protein 1; Casp9: Caspase 9; FOXO: Forkhead family of transcription factor;GSK3: Glycogen synthase kinase 3; mTORC: Mammalian target of rapamycin (mTOR) complex; P: Phosphate;PDK1: Phosphoinositide-dependent kinase 1; PI3K: Phosphinositide-3-kinase; PIP2: Phosphatidylinositol-4–5-P2;PIP3: Phosphatidylinositol-3–4–5-P3; PTEN: Phosphatase and tensin homolog; Rheb: Ras homolog enriched in brain;RTK: Receptor tyrosine kinase; S6K1: p70S6 kinase; TSC: Tuberous sclerosis complex.
Paper: Small-molecule inhibitors of the PI3K signaling network. Colleen R McNamara, et al. Future Med Chem. ;3(5):549-565. PMC3132554, Figure 2
Pathway figure: Small-molecule inhibitors of the PI3K signaling network
